# Isoplumericin
KEGG compound C09787

Properties
  Formula: C15H14O6
  Exact mass: 290.0790
  Mol weight: 290.27

Classification
  Phytochemical compounds > Terpenoids > Monoterpenoids (C10) > Iridoids

Cross-references
  CAS: 31298-76-7
  PubChem: 11975
  KNApSAcK: C00003087
  NIKKAJI: J907.073G
